HSD17B8 ((3R)-3-hydroxyacyl-CoA dehydrogenase, Q92506), Homo sapiens
============================================================

Lipid metabolism enzyme curated in SwissLipids (SLP:000001271). Curated reactions: 2.

- 17beta-estradiol + NAD+ => NADH + estrone + H+ [RHEA:24613]
- (3R)-hydroxy fatty acyl-CoA + NAD+ => H+ + NADH + 3-oxoacyl-CoA(4-) [RHEA:32712]